Pathway: protoporphyrin-IX biosynthesis
Organism: Escherichia fergusonii (strain ATCC 35469 / DSM 13698 / CCUG 18766 / IAM 14443 / JCM 21226 / LMG 7866 / NBRC 102419 / NCTC 12128 / CDC 0568-73)

Class: Porphyrin-containing compound metabolism

Sub-pathway: 5-aminolevulinate from L-glutamyl-tRNA(Glu)
Step 1 of 2: Glutamyl-tRNA reductase, gene hemA (EFER_1751), UniProt B7LSI0, EC 1.2.1.70
  (S)-4-amino-5-oxopentanoate + tRNA(Glu) + NADP(+) = L-glutamyl-tRNA(Glu) + NADPH + H(+) [RHEA:12344]
  Evidence for the pathway: by sequence model
Step 2 of 2: Glutamate-1-semialdehyde 2,1-aminomutase, gene hemL (EFER_0177), UniProt B7LWB5, EC 5.4.3.8
  (S)-4-amino-5-oxopentanoate = 5-aminolevulinate [RHEA:14265]
  Cofactors: pyridoxal 5'-phosphate
  Location: Cytoplasm
  Evidence for the pathway: by sequence model

Sub-pathway: coproporphyrinogen-III from 5-aminolevulinate
Step 2 of 4: Porphobilinogen deaminase, gene hemC (EFER_3700), UniProt B7LU53, EC 2.5.1.61
  4 porphobilinogen + H2O = hydroxymethylbilane + 4 NH4(+) [RHEA:13185]
  Cofactors: dipyrromethane
  Evidence for the pathway: by sequence model
Step 4 of 4: Uroporphyrinogen decarboxylase, gene hemE (EFER_3757), UniProt B7LUK5, EC 4.1.1.37
  uroporphyrinogen III + 4 H(+) = coproporphyrinogen III + 4 CO2 [RHEA:19865]
  Location: Cytoplasm
  Function: Catalyzes the decarboxylation of four acetate groups of uroporphyrinogen-III to yield coproporphyrinogen-III.
  Evidence for the pathway: by sequence model

Sub-pathway: protoporphyrinogen-IX from coproporphyrinogen-III (O2 route)
Step 1 of 1: Oxygen-dependent coproporphyrinogen-III oxidase, gene hemF (EFER_0736), UniProt B7LKJ9, EC 1.3.3.3
  coproporphyrinogen III + O2 + 2 H(+) = protoporphyrinogen IX + 2 CO2 + 2 H2O [RHEA:18257]
  Cofactors: Mn(2+)
  Location: Cytoplasm
  Function: Involved in the heme biosynthesis. Catalyzes the aerobic oxidative decarboxylation of propionate groups of rings A and B of coproporphyrinogen-III to yield the vinyl groups in protoporphyrinogen-IX.
  Evidence for the pathway: by sequence model
